Signalling family: Signaling by Brain-derived neurotrophic factor
Organism: Homo sapiens
Source: CellPhoneDB v5

Ligand -> receptor pairs (+ joins subunits):
- BDNF -> NGFR (ligand-receptor)
- BDNF -> NTRK2 (ligand-receptor)
- BDNF -> SORT1 (ligand-receptor)

Ligand-side genes: BDNF (Neurotrophic factor BDNF precursor form)
Receptor genes: NGFR (Tumor necrosis factor receptor superfamily member 16); NTRK2 (BDNF/NT-3 growth factors receptor); SORT1 (Sortilin)